SYT4 (synaptotagmin 4)
Homo sapiens, PhosphoSitePlus regulatory sites

Protein type: Calcium-binding; Membrane protein, integral; Vesicle
UniProt: Q9H2B2

Modified sites with a known effect (1):
- S135 phosphorylation: EGEKESVsPESLKSS | function: intracellular localization | process: exocytosis, induced | PMID 18046461
